Pathway figure: Other metabolic pathways that regulate ferroptosis
Paper: Metabolic Regulation of Ferroptosis in Cancer. Min Ji Kim, et al. Biology (Basel). 2021 Feb;10(2):83. PMC7911352, F4
Candidate Homo sapiens genes, from OCR of the figure and alias matching: GLS2, GOT1, VDAC2, VDAC3, SQSTM1, NEDD4, FOXM1, GPX4, SLC38A5, SLC1A5

Caption: Other metabolic pathways that regulate ferroptosis. Aside from the main metabolic pathways, there are additional pathways that can regulate ferroptosis such as the FSP1-CoQ10pathway, glutaminolysis and mitochondria-related pathway, and selective autophagy pathways. Ferroptosis inhibiting and inducing factors are indicated in green and red, respectively. (Abbreviations: α-KG, α-ketoglutarate; ARNTL, aryl hydrocarbon receptor nuclear translocator like; FOXM1, forkhead box protein M1; FSP1, ferroptosis suppressor protein 1; GLS2, glutaminase 2; GOT1, glutamate oxaloacetate transaminase 1; GPX4, glutathione peroxidase 4; HSP90, heat shock protein 90; MESH1, metazoan SpoT homologue 1; NADH, nicotinamide adenine dinucleotide; NADK, NAD kinase; NADPH, nicotinamide adenine dinucleotide phosphate NEDD4, neuronal precursor cell-expressed developmentally downregulated 4; SLC1A5, solute carrier family 1 member 5; SLC38A5, solute carrier family 38 member 5; SQSTM1, sequestosome 1; VDAC2/3, voltage-dependent anion channels 2 and 3).
